Thermomagnetic Resonance Mechanism
Resonant Convergence: An Integrative Model for Electromagnetic Interactions in Biological Systems. Alessandro Greco, et al. Int J Mol Sci. 2026 Jan;27(1). PMC12785707, F7

Thermomagnetic Resonance Mechanism. Conceptual illustration created by the author. (A) Each cell type has a characteristic thermal response frequency (fcell) determined by its biophysical properties: density (ρcell), specific heat (ccell), and size (⟨r⟩). (B) When applied ELF-EMF frequency matches fcell, thermomagnetic resonance occurs, optimizing heat flux modulation for maximum energy transfer efficiency. (C) The modulated heat flux triggers a biochemical cascade: variation in Gibbs free energy (ΔG) induces changes in membrane potential (ΔVmembrane), ultimately modulating voltage-gated Ca2+ channels and cellular signaling pathways
